3'-Keto-3'-deoxy-ATP (cpd04322) in ModelSEED biochemistry

formula C10H10N5O13P3, charge -4, mass 502.0; SMILES Nc1ncnc2c1ncn2[C@@H]1O[C@H](COP(=O)([O-])OP(=O)([O-])OP(=O)([O-])[O-])C(=O)[C@H]1O; InChIKey DWVQEFBZTUVQKH-XMRAEQSQSA-J

Synonyms: 3'-dehydro-ATP; 3'-keto-3'-dehydroATP; 3'-keto-3'-deoxyATP

KEGG C07024; MetaCyc CPD-10076

Formed in:
- ATP + NAD <=> NADH + H+ + 3'-Keto-3'-deoxy-ATP (rxn03938, EC 1.-.-.-)
- 3'-amino-3'-deoxy ATP => 3'-Keto-3'-deoxy-ATP (rxn25574)
Consumed in:
- H2O + 3'-Keto-3'-deoxy-ATP => PPi + H+ + 3'-Keto-3'-deoxy-AMP (rxn03939)
- 3'-Keto-3'-deoxy-ATP => PPi + 3'-Keto-3'-deoxy-AMP (rxn06949, EC 3.-.-.-)